Oxidative Phosphorylation in an organism that the file does not name
Subsystem of OptFlux repository model iCce806, a genome-scale metabolic model of an organism that the file does not name. It holds 9 reactions and 55 genes.

- ADP [cytosol] + 4 H [extracellular] + Phosphate [cytosol] <-> ATP [cytosol] + H2O [cytosol] + 3 H+ [cytosol]. ATP synthase fourteen protons for 3 ATP (EC 3.6.3.14), encoded by (cce_1506 and cce_1508 and cce_1507 and cce_1345 and cce_1511 and cce_1512 and cce_4487 and cce_1503) or (cce_1506 and cce_1508 and cce_1507 and cce_4489 and cce_1511 and cce_1512 and cce_4487 and cce_1503) or (cce_1506 and cce_1508 and cce_1507 and cce_1345 and cce_1511 and cce_4487 and cce_1503 and cce_2813) or (cce_1506 and cce_1508 and cce_1507 and cce_4489 and cce_1511 and cce_4487 and cce_1503 and cce_2813) or (cce_1506 and cce_1508 and cce_1507 and cce_1345 and cce_1511 and cce_1512 and cce_4487 and cce_4488) or (cce_1506 and cce_1508 and cce_1507 and cce_4489 and cce_1511 and cce_1512 and cce_4487 and cce_4488) or (cce_1506 and cce_1508 and cce_1507 and cce_1345 and cce_1511 and cce_4487 and cce_4488 and cce_2813) or (cce_1506 and cce_1508 and cce_1507 and cce_4489 and cce_1511 and cce_4487 and cce_4488 and cce_2813) or (cce_1506 and cce_4483 and cce_1507 and cce_1345 and cce_1511 and cce_1512 and cce_4487 and cce_1503) or (cce_1506 and cce_4483 and cce_1507 and cce_4489 and cce_1511 and cce_1512 and cce_4487 and cce_1503) or (cce_1506 and cce_4483 and cce_1507 and cce_1345 and cce_1511 and cce_4487 and cce_1503 and cce_2813) or (cce_1506 and cce_4483 and cce_1507 and cce_4489 and cce_1511 and cce_4487 and cce_1503 and cce_2813) or (cce_1506 and cce_4483 and cce_1507 and cce_1345 and cce_1511 and cce_1512 and cce_4487 and cce_4488) or (cce_1506 and cce_4483 and cce_1507 and cce_4489 and cce_1511 and cce_1512 and cce_4487 and cce_4488) or (cce_1506 and cce_4483 and cce_1507 and cce_1345 and cce_1511 and cce_4487 and cce_4488 and cce_2813) or (cce_1506 and cce_4483 and cce_1507 and cce_4489 and cce_1511 and cce_4487 and cce_4488 and cce_2813).
- 2 Cytochrome c6 reduced form FeX [cytosol] + 4 H+ [cytosol] + 0.5 O2 [cytosol] -> 2 Cytochrome c6 oxidized form FeX [cytosol] + H2O [cytosol] + 2 H [extracellular]. cytochrome c cytochrom c6 oxidoreductase proton pumping, encoded by (cce_1975 and cce_1976 and cce_1977 and cce_0589) or (cce_1975 and cce_1976 and cce_1977 and cce_1107).
- 4 H+ [cytosol] + 0.5 O2 [cytosol] + 2 Plastocyanin reduced form CuX [cytosol] -> H2O [cytosol] + 2 H [extracellular] + 2 Plastocyanin oxidized form CuX [cytosol]. cytochrome c plastocyanine oxidoreductase proton pumping, encoded by cce_1975 and cce_1976 and cce_1977 and cce_0590.
- H2O + Diphosphate -> H+ + 2 Phosphate in the cytosol. inorganic_diphosphatase (EC 3.6.1.1), encoded by cce_4329.
- ATP + Diphosphate -> ADP + Inorganic triphosphate in the cytosol. polyphosphate_kinase (EC 2.7.4.1), encoded by (cce_2170) or (cce_5174).
- 5 H+ [cytosol] + Nicotinamide adenine dinucleotide phosphate reduced [cytosol] + Plastoquinone 9 [cytosol] -> 4 H [extracellular] + NADP+ [cytosol] + Plastoquinol 9 [cytosol]. NADH dehydrogenase proton pumping (EC 1.6.5.3), encoded by (cce_1764 and cce_1763 and cce_4717 and cce_2319 and cce_2318 and cce_2317 and cce_2224 and cce_2223 and cce_2222 and cce_2221 and cce_2295 and cce_3522 and cce_1176) or (cce_1764 and cce_1763 and cce_4717 and cce_2319 and cce_2318 and cce_2317 and cce_2224 and cce_2223 and cce_2222 and cce_2221 and cce_0603 and cce_3522 and cce_1176) or (cce_1764 and cce_1763 and cce_4717 and cce_2319 and cce_2318 and cce_2317 and cce_2224 and cce_2223 and cce_2222 and cce_2221 and cce_1692 and cce_3522 and cce_1176) or (cce_1764 and cce_1763 and cce_4717 and cce_2319 and cce_2318 and cce_2317 and cce_2224 and cce_2223 and cce_2222 and cce_2221 and cce_2295 and cce_1690 and cce_1176) or (cce_1764 and cce_1763 and cce_4717 and cce_2319 and cce_2318 and cce_2317 and cce_2224 and cce_2223 and cce_2222 and cce_2221 and cce_0603 and cce_1690 and cce_1176) or (cce_1764 and cce_1763 and cce_4717 and cce_2319 and cce_2318 and cce_2317 and cce_2224 and cce_2223 and cce_2222 and cce_2221 and cce_1692 and cce_1690 and cce_1176) or (cce_1764 and cce_1763 and cce_4717 and cce_2319 and cce_2318 and cce_2317 and cce_2224 and cce_2223 and cce_2222 and cce_2221 and cce_2295 and cce_4299 and cce_1176) or (cce_1764 and cce_1763 and cce_4717 and cce_2319 and cce_2318 and cce_2317 and cce_2224 and cce_2223 and cce_2222 and cce_2221 and cce_0603 and cce_4299 and cce_1176) or (cce_1764 and cce_1763 and cce_4717 and cce_2319 and cce_2318 and cce_2317 and cce_2224 and cce_2223 and cce_2222 and cce_2221 and cce_1692 and cce_4299 and cce_1176) or (cce_1764 and cce_1763 and cce_4717 and cce_2319 and cce_2318 and cce_2317 and cce_2224 and cce_2223 and cce_2222 and cce_2221 and cce_2295 and cce_0604 and cce_1176) or (cce_1764 and cce_1763 and cce_4717 and cce_2319 and cce_2318 and cce_2317 and cce_2224 and cce_2223 and cce_2222 and cce_2221 and cce_0603 and cce_0604 and cce_1176) or (cce_1764 and cce_1763 and cce_4717 and cce_2319 and cce_2318 and cce_2317 and cce_2224 and cce_2223 and cce_2222 and cce_2221 and cce_1692 and cce_0604 and cce_1176) or (cce_1764 and cce_1763 and cce_4717 and cce_2319 and cce_2318 and cce_2317 and cce_2224 and cce_2223 and cce_2222 and cce_2221 and cce_2295 and cce_1693 and cce_1176) or (cce_1764 and cce_1763 and cce_4717 and cce_2319 and cce_2318 and cce_2317 and cce_2224 and cce_2223 and cce_2222 and cce_2221 and cce_0603 and cce_1693 and cce_1176) or (cce_1764 and cce_1763 and cce_4717 and cce_2319 and cce_2318 and cce_2317 and cce_2224 and cce_2223 and cce_2222 and cce_2221 and cce_1692 and cce_1693 and cce_1176) or (cce_1764 and cce_1763 and cce_4717 and cce_2319 and cce_2318 and cce_2317 and cce_2224 and cce_2223 and cce_2222 and cce_2221 and cce_2295 and cce_2494 and cce_1176) or (cce_1764 and cce_1763 and cce_4717 and cce_2319 and cce_2318 and cce_2317 and cce_2224 and cce_2223 and cce_2222 and cce_2221 and cce_0603 and cce_2494 and cce_1176) or (cce_1764 and cce_1763 and cce_4717 and cce_2319 and cce_2318 and cce_2317 and cce_2224 and cce_2223 and cce_2222 and cce_2221 and cce_1692 and cce_2494 and cce_1176).
- 4 H+ [cytosol] + 0.5 O2 [cytosol] + Plastoquinol 9 [cytosol] -> H2O [cytosol] + 4 H [extracellular] + Plastoquinone 9 [cytosol]. cytochrome quinol oxidoreductase proton pumping, encoded by (cce_4109 and cce_4110 and cce_4111) or (cce_4813 and cce_4814 and cce_4815).
- H+ + Nicotinamide adenine dinucleotide reduced + Plastoquinone 9 -> NAD+ + Plastoquinol 9 in the cytosol. NADH dehydrogenase type II not proton pumping (EC 1.6.99.3), encoded by (cce_3662) or (cce_4406) or (cce_0624) or (cce_4052) or (cce_4103) or (cce_0154).
- 2 H+ [cytosol] + 0.5 O2 [cytosol] + Plastoquinol 9 [cytosol] -> H2O [cytosol] + 2 H [extracellular] + Plastoquinone 9 [cytosol]. cytochrome quinol oxidoreductase cytochrome bd, encoded by cce_3414 and cce_3415.

Genes: cce_1506, cce_1508, cce_1507, cce_1345, cce_1511, cce_1512, cce_4487, cce_1503, cce_4489, cce_2813, cce_4488, cce_4483, cce_1975, cce_1976, cce_1977, cce_0589, cce_1107, cce_0590, cce_4329, cce_1764, cce_1763, cce_4717, cce_2319, cce_2318, cce_2317, cce_2224, cce_2223, cce_2222, cce_2221, cce_2295, cce_3522, cce_1176, cce_0603, cce_1692, cce_1690, cce_4299, cce_0604, cce_1693, cce_2494, cce_3662, cce_4406, cce_0624, cce_4052, cce_4103, cce_0154, cce_2170, cce_5174, cce_4109, cce_4110, cce_4111, cce_4813, cce_4814, cce_4815, cce_3414, cce_3415